Organism: Oryza sativa
Source: GreenCells
Tissue: tissue not stated

Published markers (28):
- LOC_Os01g19330: -; PCMDB
- LOC_Os05g49620: -; PCMDB
- LOC_Os03g55770: -; PCMDB
- LOC_Os11g02130: -; PCMDB
- Os01g0373700: -; PCMDB
- LOC_Os10g32940: -; PCMDB
- LOC_Os04g51160: -; PCMDB
- LOC_Os12g44220: -; PCMDB
- LOC_Os07g34690: -; PCMDB
- LOC_Os11g06770: -; PCMDB
- LOC_Os05g04210: -; PCMDB
- LOC_Os01g58140: -; PCMDB
- LOC_Os05g50230: -; PCMDB
- LOC_Os10g23820: -; PCMDB
- LOC_Os01g58310: -; PCMDB
- LOC_Os05g02760: -; PCMDB
- LOC_Os09g31990: -; PCMDB
- LOC_Os11g04830: -; PCMDB
- LOC_Os07g03600: -; PCMDB
- LOC_Os04g39010: -; PCMDB
- LOC_Os02g15290: -; PCMDB
- LOC_Os04g56560: -; PCMDB
- LOC_Os03g32230: -; PCMDB
- LOC_Os04g45730: -; PCMDB
- LOC_Os02g41954: -; PCMDB
- LOC_Os02g45780: -; PCMDB
- LOC_Os05g34730: -; PCMDB
- LOC_Os02g47370: -; PCMDB

Cell type: Root vascular system, tissue not stated
